Relations of Homo sapiens MGAM in HumanCyc, through Pathway Commons
These relations were computed from reaction records, so a cited paper may support only one of the underlying steps.

MGAM catalyses a step that follows the step catalysed by AGL [PMID 2961257, 4743896].
MGAM catalyses a step that precedes the step catalysed by ADPGK [PMID 4743896, 6814909]; B4GALT1 [PMID 4743896, 6814909, 11947697]; B4GALT2 [PMID 4743896, 6814909, 9405390]; H6PD [PMID 4743896, 6814909, 19804362]; LALBA [PMID 4743896, 6814909, 11947697].